Relations of Homo sapiens GCLC in PathBank, through Pathway Commons
Pathway Commons derived these pairs by rule from the database's reactions. Any PMIDs belong to those reactions, and may not test the pair.

GCLC catalyses a step that follows the step catalysed by AADAT [PMID 9675072, 12126930, 16608839, 18620547]; ACSS2; ASNS [PMID 2564390, 2886907, 7826375, 9675072, 10515893, 10733484 and 2 more]; BCAT1 [PMID 6933702, 7826375, 9165094, 9675072, 10515893, 10733484 and 3 more]; EPRS1; FTCD [PMID 7826375, 7901203, 9675072, 10515893, 10733484, 10773664 and 3 more]; GGT1 [PMID 9080, 19463, 2573352, 7826375, 8813074, 9675072 and 7 more]; ITPK1; NME6 [PMID 1968061, 3511062]; NMNAT2; PFAS [PMID 7826375, 8110788, 9675072, 10515893, 10733484, 12663448 and 2 more]; PIK3CA; PKLR [PMID 1968061, 3511062]; PRPS1L1; PSAT1 [PMID 9675072, 12633500, 16608839]; SLC3A1; SLC7A9; TAT [PMID 6128088, 7826375, 7999802, 9675072, 10515893, 10733484 and 5 more].
GCLC catalyses a step that precedes the step catalysed by AK3; GAPDH; ITPK1; NME6; NUDT5; PIK3CA.